Regulation of heart morphogenesis enabled by wbp11 Drer
GO-CAM causal activity model. Organism: Danio rerio.
Gene products: wbp11

Activities:
1. activity of wbp11 [mutant phenotype: PMID 42625817]
   is causally upstream of or within regulation of heart morphogenesis [mutant phenotype: PMID 42625817]

2. activity of wbp11 [mutant phenotype: PMID 42625817]
   is causally upstream of or within notochord development [mutant phenotype: PMID 42625817]

3. activity of wbp11 [mutant phenotype: PMID 42625817]
   is causally upstream of or within blood vessel development [mutant phenotype: PMID 42625817]

4. activity of wbp11 [mutant phenotype: PMID 42625817]
   is causally upstream of or within fin development [mutant phenotype: PMID 42625817]